MNXR198868: Alcohol dehydrogenase (D-1,2-propanediol)

Reaction: NADH (MNXM10) + (R)-lactaldehyde (MNXM909) = (R)-Propane-1,2-diol (MNXM1364597) + NAD(+) (MNXM8)
Not balanced or not checked.
Compounds:
- NADH (MNXM10; chebi:57945), C21H27N7O14P2, charge -2, SMILES NC(=O)C1=CN([C@@H]2O[C@H](COP(=O)([O-])OP(=O)([O-])OC[C@H]3O[C@@H](N4C=NC5=C4N=CN=C5N)[C@H](O)[C@@H]3O)[C@@H](O)[C@H]2O)C=CC1
- (R)-lactaldehyde (MNXM909; chebi:17167), C3H6O2, charge 0, SMILES C[C@@H](O)C=O
- (R)-Propane-1,2-diol (MNXM1364597; biggM:12ppd__R)
- NAD(+) (MNXM8; chebi:57540), C21H26N7O14P2, charge -1, SMILES NC(=O)C1=CC=C[N+]([C@@H]2O[C@H](COP(=O)([O-])OP(=O)([O-])OC[C@H]3O[C@@H](N4C=NC5=C4N=CN=C5N)[C@H](O)[C@@H]3O)[C@@H](O)[C@H]2O)=C1
EC numbers: 1.1.1.77 (lactaldehyde reductase)

The same reaction in each source database:
- BiGG ALCD21_D (Alcohol dehydrogenase (D-1,2-propanediol)): H+ + D-Lactaldehyde + Nicotinamide adenine dinucleotide - reduced = (R)-Propane-1,2-diol + Nicotinamide adenine dinucleotide
- BiGG LCARR (Lacaldehyde reductase (R-propane-1,2-diol forming)): (R)-Propane-1,2-diol + Nicotinamide adenine dinucleotide = H+ + D-Lactaldehyde + Nicotinamide adenine dinucleotide - reduced
